Type: complex
Organism: Homo sapiens

Curated causal relations that act on it:
1. SLC30A10 (Calcium/manganese antiporter SLC30A10) is a component of [this complex].
  Evidence (PMID 29048339; Homo sapiens): ZNT transporters function as zinc/proton exchangers [19,20], and can form homodimers or heterodimers. This review outlines the functions of ZNT and ZIP transporters in the regulation and function of secretory pathways, in particular, the early secretory pathway, focusing on several recent aspects of the molecular processes underlying the ER stress response, as well as the activation of zinc-requiring ectoenzymes. Zinc transporters also play important roles in secretory granules/vesicles that contain high amounts of zinc, such as insulin granules, synaptic vesicles, and secretory vesicles involved in milk secretion
2. SLC30A2 (Proton-coupled zinc antiporter SLC30A2) is a component of [this complex].
  Evidence (PMID 29048339; Homo sapiens): ZNT transporters function as zinc/proton exchangers [19,20], and can form homodimers or heterodimers. This review outlines the functions of ZNT and ZIP transporters in the regulation and function of secretory pathways, in particular, the early secretory pathway, focusing on several recent aspects of the molecular processes underlying the ER stress response, as well as the activation of zinc-requiring ectoenzymes. Zinc transporters also play important roles in secretory granules/vesicles that contain high amounts of zinc, such as insulin granules, synaptic vesicles, and secretory vesicles involved in milk secretion

Regulated entity: ZNT2-ZNT10 proton-coupled zinc antiporter complex
Identifier: SIGNOR-C690
Members: SLC30A10, SLC30A2